Reaction: 3-O-[beta-D-GalNAc-(1->3)-beta-D-GlcNAc-(1->4)-alpha-D-Man]-L-Thr-[protein] (MNXM1090623) + ATP (MNXM3) = 3-O-[beta-D-GalNAc-(1->3)-beta-D-GlcNAc-(1->4)-(O-6-P-alpha-D-Man)]-Thr-[protein] (MNXM1090624) + ADP (MNXM40333)
Not balanced or not checked.

The same reaction in each source database:
- Rhea: 3-O-[beta-D-GalNAc-(1->3)-beta-D-GlcNAc-(1->4)-alpha-D-Man]-L-Thr-[protein] + ATP = 3-O-[beta-D-GalNAc-(1->3)-beta-D-GlcNAc-(1->4)-(O-6-P-alpha-D-Man)]-Thr-[protein] + ADP + H(+)

Names: glycoprotein-mannosyl O(6)-kinase
EC numbers: 2.7.1.183 (glycoprotein-mannosyl O(6)-kinase)
Source identifiers: Rhea 52616
MetaNetX MNXR169896
